Parkinsonian motor deficits leads to Increase, Mortality
Key event relationship 3083, AOP-Wiki
Upstream event: Parkinsonian motor deficits
Downstream event: Increase, Mortality

Part of:
- Neuron defect induced early behavioral change (AOP 471)